midchain alkane hydroxylase
KEGG ortholog K15405
Symbol: MAH1, CYP96A15

[Reactions catalysed]
* Alkane <=> Secondary alcohol (R09467)
* Secondary alcohol <=> Ketone (R09468)

[Pathways]
* Cutin, suberine and wax biosynthesis (map00073)
* Biosynthesis of secondary metabolites (map01110)

[Functional classification]
* KEGG Orthology (KO) > Brite Hierarchies > Protein families: metabolism > Cytochrome P450
* Cytochrome P450 > Cytochrome P450, plant type > CYP96 family

[Genes in model organisms]
* Arabidopsis thaliana (thale cress): CYP96A15

[References]
* Greer S et al. The cytochrome P450 enzyme CYP96A15 is the midchain alkane hydroxylase responsible for formation of secondary alcohols and ketones in stem cuticular wax of Arabidopsis. Plant Physiol 145:653-67 (2007) doi:10.1104/pp.107.107300
